MNXR159655: Galactolipid acylhydrolase (MGDG)(18:0/16:3(6Z,9Z,12Z))

Reaction: (6Z,9Z,12Z)-hexadecatrienoate (C16:3) + Galactosylglycerol + octadecanoate = 1,2-Diacyl-3-O-galactosyl-sn-glycerol(18:0/16:3(6Z,9Z,12Z)) + 2 H2O
Not balanced or not checked.
Compounds:
- (6Z,9Z,12Z)-hexadecatrienoate (C16:3) (MNXM1093122; biggM:hd6912ea)
- Galactosylglycerol (MNXM1102734; biggM:ggl)
- octadecanoate (MNXM236; chebi:25629), C18H35O2, charge -1, SMILES CCCCCCCCCCCCCCCCCC(=O)[O-]
- 1,2-Diacyl-3-O-galactosyl-sn-glycerol(18:0/16:3(6Z,9Z,12Z)) (MNXM1093373; biggM:mgdg180163n4)
- H2O (WATER; mnx:WATER), H2O, charge 0, SMILES [H]O[H]

The same reaction in each source database:
- BiGG MGDGH_STC_HDTE_h (Galactolipid acylhydrolase (MGDG)(18:0/16:3(6Z,9Z,12Z))): Galactosylglycerol C9H18O8 + 2 H+ + Octadecanoate (n-C18:0) + (6Z,9Z,12Z)-hexadecatrienoate (C16:3) = 2 H2O H2O + 1,2-Diacyl-3-O-galactosyl-sn-glycerol(18:0/16:3(6Z,9Z,12Z))
